Organism: Paraburkholderia phymatum (strain DSM 17167 / CIP 108236 / LMG 21445 / STM815) (Burkholderia phymatum)

Sub-pathway: pyridoxal 5'-phosphate from pyridoxal
Step 1 of 1: Pyridoxal kinase PdxY, gene pdxY (Bphy_1799), UniProt B2JCI0, EC 2.7.1.35
  pyridoxal + ATP = pyridoxal 5'-phosphate + ADP + H(+) [RHEA:10224]
  Cofactors: Mg(2+)
  Function: Pyridoxal kinase involved in the salvage pathway of pyridoxal 5'-phosphate (PLP). Catalyzes the phosphorylation of pyridoxal to PLP.
  Evidence for the pathway: by sequence model

Sub-pathway: pyridoxal 5'-phosphate from pyridoxamine 5'-phosphate
Step 1 of 1: Pyridoxine/pyridoxamine 5'-phosphate oxidase, gene pdxH (Bphy_0514), UniProt B2JDT0, EC 1.4.3.5
  pyridoxamine 5'-phosphate + O2 + H2O = pyridoxal 5'-phosphate + H2O2 + NH4(+) [RHEA:15817]
  pyridoxine 5'-phosphate + O2 = pyridoxal 5'-phosphate + H2O2 [RHEA:15149]
  Cofactors: FMN
  Evidence for the pathway: by sequence model

Sub-pathway: pyridoxal 5'-phosphate from pyridoxine 5'-phosphate
Step 1 of 1: Pyridoxine/pyridoxamine 5'-phosphate oxidase, gene pdxH (Bphy_0514), UniProt B2JDT0, EC 1.4.3.5
  pyridoxamine 5'-phosphate + O2 + H2O = pyridoxal 5'-phosphate + H2O2 + NH4(+) [RHEA:15817]
  pyridoxine 5'-phosphate + O2 = pyridoxal 5'-phosphate + H2O2 [RHEA:15149]
  Cofactors: FMN
  Function: Catalyzes the oxidation of either pyridoxine 5'-phosphate (PNP) or pyridoxamine 5'-phosphate (PMP) into pyridoxal 5'-phosphate (PLP).
  Evidence for the pathway: by sequence model

Pathway: pyridoxal 5'-phosphate salvage (cofactor metabolism) in Paraburkholderia phymatum (strain DSM 17167 / CIP 108236 / LMG 21445 / STM815) (Burkholderia phymatum).
